S-adenosyl-L-methionine:L-tyrosine C3-methyltransferase
KEGG reaction R10964

Equation
S-Adenosyl-L-methionine + L-Tyrosine <=> S-Adenosyl-L-homocysteine + 3-Methyl-L-tyrosine

Compounds
S-Adenosyl-L-methionine (C00019, C15H22N6O5S)
S-Adenosyl-L-homocysteine (C00021, C14H20N6O5S)
L-Tyrosine (C00082, C9H11NO3)
3-Methyl-L-tyrosine (C20800, C10H13NO3)

Substrate-product pairs
S-Adenosyl-L-methionine / S-Adenosyl-L-homocysteine (RC00003)
L-Tyrosine / 3-Methyl-L-tyrosine (RC00332)

Enzymes
L-tyrosine C3-methyltransferase (EC 2.1.1.304)
